Complex: Blnk-Btk-Cmtm3-Mapk1 complex
Organism: Mus musculus
Source: CORUM 5.0

Subunits:
Blnk
Btk
Cmtm3
Mapk1